A KEGG ortholog group

Functional classification
- KEGG Orthology (KO) > Brite Hierarchies > Protein families: signaling and cellular processes > Prokaryotic defense system
- Prokaryotic defense system > Toxin-antitoxin system (TA system) > Type II TA system > VapC-VapB

This ortholog is ribonuclease VapC24/25/29/31/33/37/38/39/41/43/44/48.
KEGG ortholog K28143
Symbol: vapC24S
EC: 3.1.-.-

Genes in model organisms
- Mycobacterium tuberculosis H37Rv: vapC24, vapC25, vapC29, vapC31, vapC33, vapC37, vapC38, vapC39, vapC41, vapC43, vapC44, vapC48

Cross-references
- COG: COG1848

References
- McKenzie JL et al. Determination of ribonuclease sequence-specificity using Pentaprobes and mass spectrometry. RNA 18:1267-78 (2012) doi:10.1261/rna.031229.111
- Ramage HR et al. Comprehensive functional analysis of Mycobacterium tuberculosis toxin-antitoxin systems: implications for pathogenesis, stress responses, and evolution. PLoS Genet 5:e1000767 (2009) doi:10.1371/journal.pgen.1000767
